L-lysine biosynthesis via DAP pathway in Micrococcus luteus (strain ATCC 4698 / DSM 20030 / JCM 1464 / CCM 169 / CCUG 5858 / IAM 1056 / NBRC 3333 / NCIMB 9278 / NCTC 2665 / VKM Ac-2230) (Micrococcus lysodeikticus)

Class: Amino-acid biosynthesis

Sub-pathway: LL-2,6-diaminopimelate from (S)-tetrahydrodipicolinate (succinylase route)
Step 1 of 3: 2,3,4,5-tetrahydropyridine-2,6-dicarboxylate N-succinyltransferase, gene dapD (Mlut_15470), UniProt C5CBB6, EC 2.3.1.117
  (S)-2,3,4,5-tetrahydrodipicolinate + succinyl-CoA + H2O = (S)-2-succinylamino-6-oxoheptanedioate + CoA [RHEA:17325]
  Location: Cytoplasm
  Evidence for the pathway: by sequence model
